TRPV4 Mechanotransduction in Fibrosis
TRPV4 Mechanotransduction in Fibrosis. Ravi K. Adapala, et al. Cells. 2021 Nov;10(11):3053. PMC8619244, F3

Schematic showing possible mechanisms by which TRP channels (other than TRPV4) regulate fibroblast differentiation. TRPC3, TRPC6, and TRPM7 have been implicated in fibroblast (atrial and ventricular) differentiation. TGF-β shown to influence the expression/activity of these three TRP channels. TRPC3 signaling demonstrated to be critical for atrial fibroblast proliferation, migration, and fibrosis. The possible signaling mechanism appears to be AngII/AT1R/TGF-β1 mediated increase in TRPC3 expression via NFAT dependent downregulation of miR-26, which in turn activates fibroblast proliferation through ERK1/2. TGF-β was also shown to increase the expression of TRPC6 channels via p38/SRF and then calcium influx from TRPC6 induces fibroblast differentiation through CnA/NFAT signaling. TRPM7 shown to regulate mechanical stretch-induced fibroblast differentiation (atrial and adventitial) though p38 MAPK/JNK pathway. Ang II, angiotensin II; CnA, calcineurin; miR-26, microRNA26; NFAT, Nuclear factor of activated T-cells; ROCK, Rho associated protein kinase; SRF, serum responsive factor; α-SMA, α-smooth muscle actin; TGF-β, transforming growth factor β.

Candidate Homo sapiens genes, from OCR of the figure and alias matching: TRPM7, TRPC3, TRPC6
